microRNA: hsa-miR-548s
Species: Mus musculus
Database: miRTarBase
Content: experimentally tested microRNA to target interactions; genes are those of the organism named

Weak evidence from HITS-CLIP聽, PMID 24038734 (11):
Acbd7, Aldoa, Ccdc117, Fam216a, H6pd, Kras, Lhx4, Ptbp1, Serping1, Socs6, Vsig2
